Arabidopsis thaliana: enzymatic reactions outside pathways, EC 3.4

Source: AraCyc

Reactions:
- a dipeptide with a C-terminal L-proline + H2O => L-proline + a proteinogenic amino acid (EC 3.4.13.9; 3.4.13.9-RXN)
   enzyme: Xaa-Pro dipeptidase, encoded by AT4G29490.1; evidence: computational
- angiotensin II + H2O => angiotensin-(1-7) + L-phenylalanine (EC 3.4.17.23; RXN-11112)
   enzyme: angiotensin-converting enzyme 2, encoded by AT5G02580.1, AT2G46420.1, AT2G11623.1, AT3G28990.1, AT1G10657.1, AT1G49700.1, AT2G29605.1, AT2G01560.1, AT3G10250.1, AT3G55240.1, AT3G61700.2; evidence: computational
   enzyme: Angiotensin-converting enzyme 2, encoded by AT5G04090.6; evidence: computational
- folate + H2O => pteroate + glutamate (EC 3.4.17.11; 3.4.17.11-RXN)
   enzyme: glutamate carboxypeptidase, encoded by AT5G19740.1, AT3G54720.1; evidence: computational
- glutathione + H2O => L-cysteinyl-glycine + L-glutamate (EC 3.4.19.13; RXN-12618)
   enzyme: glutathione hydrolase, encoded by AT1G69820.1; evidence: computational
   enzyme: glutathione gamma-glutamylcysteinyltransferase, encoded by AT4G39650.1, AT4G39640.1
   enzyme: glutathione gamma-glutamylcysteinyltransferase, encoded by AT4G29210.1; located in vacuole
